A lipid-related gene of Danio rerio (LIPID MAPS Proteome Database).

Similarity: Contains START domain.
GO function: lipid binding (IEA)
Domains: START-like domain; START_lipid-bd_dom

Name of this entry: pctp, phosphatidylcholine transfer protein (Danio rerio).